succinyl-CoA--D-citramalate CoA-transferase
Rhea reaction RHEA:40655

Enzyme classification: EC 2.8.3.20, succinyl-CoA--D-citramalate CoA-transferase
Equation: (R)-malate + succinyl-CoA = (R)-malyl-CoA + succinate
Left side:
- (R)-malate [(R)-malate(2−)]: CHEBI:15588; formula C4H4O5, charge -2; SMILES O=C([O-])C[C@@H](O)C(=O)[O-]
- succinyl-CoA [succinyl-CoA(5−)]: CHEBI:57292; formula C25H35N7O19P3S, charge -5; SMILES CC(C)(COP(=O)([O-])OP(=O)([O-])OC[C@H]1O[C@@H](n2cnc3c(N)ncnc32)[C@H](O)[C@@H]1OP(=O)([O-])[O-])[C@@H](O)C(=O)NCCC(=O)NCCSC(=O)CCC(=O)[O-]
Right side:
- (R)-malyl-CoA [(3R)-3-carboxy-3-hydroxypropanoyl-CoA(5−)]: CHEBI:77427; formula C25H35N7O20P3S, charge -5; SMILES CC(C)(COP(=O)([O-])OP(=O)([O-])OC[C@H]1O[C@@H](n2cnc3c(N)ncnc32)[C@H](O)[C@@H]1OP(=O)([O-])[O-])[C@@H](O)C(=O)NCCC(=O)NCCSC(=O)C[C@@H](O)C(=O)[O-]
- succinate [succinate(2−)]: CHEBI:30031; formula C4H4O4, charge -2; SMILES O=C([O-])CCC(=O)[O-]
Reaction SMILES (left to right): O=C([O-])C[C@@H](O)C(=O)[O-].CC(C)(COP(=O)([O-])OP(=O)([O-])OC[C@H]1O[C@@H](N2C=NC3=C2N=CN=C3N)[C@H](O)[C@@H]1OP(=O)([O-])[O-])[C@@H](O)C(=O)NCCC(=O)NCCSC(=O)CCC(=O)[O-]>>CC(C)(COP(=O)([O-])OP(=O)([O-])OC[C@H]1O[C@@H](N2C=NC3=C2N=CN=C3N)[C@H](O)[C@@H]1OP(=O)([O-])[O-])[C@@H](O)C(=O)NCCC(=O)NCCSC(=O)C[C@@H](O)C(=O)[O-].O=C([O-])CCC(=O)[O-]
Status: approved, chemically balanced.
Cross-references: KEGG R10641; MetaCyc RXN-14935

Enzymes curated in Swiss-Prot (1 proteins, 1 organisms):
- Chloroflexus aurantiacus (strain ATCC 29366 / DSM 635 / J-10-fl): Caur_2266, Succinyl-CoA--D-citramalate CoA-transferase (A9WGE3)

Literature: PMID:16952935
